Automatic matches of the figure's words to Homo sapiens gene names (unchecked): ITCH, TNFSF14, SLC17A8, OPRK1, FREY1, NPY, CORD1

Caption: Schematic model of the spinal inhibitory circuit for DRGVGLUT3-mediated suppression of itch. A Optogenetic activation of VGLUT3-expressing LTMR terminals inhibits itch signaling in the spinal cord through distinct pathways. Chemical itch is suppressed via a dynorphin (DYN)-mediated inhibitory pathway, where VGLUT3⁺ LTMR activation recruits DYN⁺ inhibitory interneurons to suppress κ-opioid receptor (KOR)-expressing pruriceptive neurons. This anti-pruritic effect is abolished by the selective KOR antagonist norBNI. B Mechanical itch is inhibited through a distinct neuropeptide Y (NPY)-dependent pathway, where VGLUT3⁺ LTMR activation recruits NPY⁺ inhibitory interneurons to suppress itch-transmission neurons via Y1 receptor (Y1R) signaling. This anti-pruritic effect is selectively blocked by the Y1R antagonist BMS193885
Paper: Identification of VGLUT3-expressing LTMRs-recruited spinal circuits for itch inhibition. Xiaojing Su, et al. Mol Brain. 2025;18(NA). PMC12487289, F6
Pathway figure: Spinal inhibitory circuit for DRGVGLUT3-mediated suppression of itch
